Text mining of the figure suggests these Homo sapiens genes: CAMKK2, SOX9, TLR4, NFATC1, CEBPA, CEBPB, RUNX2, BMP2, ALPL, CTSK, ACP5

Caption: The role of CaMKK2 and advanced glycation endproducts (AGEs) within the bone microenvironment. In pre-adipocytes, CaMKK2 inhibits differentiation by maintaining Pref-1 and Sox9 expression via the activation of AMPK. Sox9 inhibits transcription of early adipogenic transcription factors CEBPβ and CEBPδ, which in turn reduce expression of CEBPα and PPARγ. Thus, inhibition of CaMKK2 would relieve Sox9 mediated repression of adipogenic gene transcription to promote adipogenesis. In osteoprogenitors, CaMKK2-CaMKIV signaling antagonizes the cAMP-PKA pathway as a checkpoint mechanism during MSC differentiation to OBs. Under homeostatic conditions, the CaMKK2-CaMKIV signaling cascade inhibits the production cAMP by adenylyl cyclase (AC), which is required for activation of PKA and the subsequent phosphorylation of CREB, a transcriptional activator of osteogenic gene expression. Inhibition of CaMKK2 would relieve this inhibition of PKA signaling to promote OB differentiation. In OC precursors CaMKK2-CaMKIV signaling leads to phosphorylation of CREB and upregulation and autoamplification of NFATc1 to drive OC differentiation. Additionally, in macrophages CaMKK2 regulates TLR4 mediated cytoskeletal rearrangement and cytokine production through an unknown mechanism. Additionally, accumulation of AGEs in bone tissue can exert pressures on bone cell differentiation and survival. AGEs inhibit osteogenic differentiation and, in OBs and osteocytes, AGE-RAGE signaling stimulates production of ROS and promotes expression of pro-apoptotic factors through activation of NFκB. On the other hand, AGE-RAGE mediated activation of NFκB promotes OC differentiation and survival.
Paper: CaMKK2 Signaling in Metabolism and Skeletal Disease: A New Axis with Therapeutic Potential. Justin N. Williams, et al. Curr Osteoporos Rep. 2019 Aug;17(4):169-177. PMC6625911, F1
Pathway figure: CaMKK2 and advanced glycation endproducts (AGEs) within the bone microenvironment
